A compound

## Properties
  Formula: C7H5BiO4
  Exact mass: 361.9992
  Mol weight: 362.0926

This compound is Bismuth subsalicylate.
KEGG compound C07870

## Comment
  Same as: D00728

## Cross-references
  CAS: 14882-18-9
  PubChem: 10072
  ChEBI: 261649
  NIKKAJI: J792.026A
